# Thyroglobulin with L-Tyrosine (Thyroglobulin, TG, UniProt P01266)

Organism: Homo sapiens
Cofactors: L-Tyrosine

## Function
Precursor of the iodinated thyroid hormones thyroxine (T4) and triiodothyronine (T3).

## Reactions it takes part in
Iodide + Thyroglobulin with L-Tyrosine + Hydrogen peroxide => [thyroglobulin]-3-iodo-L-tyrosine + 2 Water; catalysed by Thyroid peroxidase
Thyroglobulin with L-Tyrosine + Iodide + Hydrogen peroxide => [thyroglobulin]-3-iodo-L-tyrosine + Water; catalysed by Thyroid peroxidase